Pyruvate fermentation to lactate in Ambystoma mexicanum (Axolotl)

Class: Fermentation

Sub-pathway: (S)-lactate from pyruvate
Step 1 of 1: L-lactate dehydrogenase A chain, gene LDHA, UniProt Q9W7M6, EC 1.1.1.27
  (S)-lactate + NAD(+) <=> pyruvate + NADH + H(+) [RHEA:23444]
  Location: Cytoplasm
  Evidence for the pathway: by similarity
